One subsystem of Ankrah2021 - Genome scale metabolic model of Drosophila gut microbe Acetobacter tropicalis (BioModels MODEL2002040004), a genome-scale metabolic model of Acetobacter tropicalis: 4 reactions and 3 genes.

reaction | equation | compartment | EC | gene rule | PMID
Nitric oxide dioxygenase | NADH + 2 Nitric oxide + 2 O2 -> H+ + NAD+ + 2 Nitrate | cytoplasm | 1.14.12.17 | AtDm6_0927 | -
Nitric oxide dioxygenase | NADPH + 2 Nitric oxide + 2 O2 -> H+ + NADP+ + 2 Nitrate | cytoplasm | 1.14.12.17 | AtDm6_0927 | -
Nitrate reductase (Ubiquinol-8) | Nitrate [periplasm] + Ubiquinol-8 [cytoplasm] -> H2O [periplasm] + Nitrite [periplasm] + Ubiquinone-8 [cytoplasm] | several | 1.7.99.4, 1.7.5.1 | AtDm6_3240 | -
Nitrite Reductase (NADH) | 5 H+ + 3 NADH + Nitrite -> 2 H2O + 3 NAD+ + Ammonium | cytoplasm | 1.7.1.4 | AtDm6_3240 or AtDm6_3241 | -

Genes: AtDm6_0927, AtDm6_3240, AtDm6_3241

Subsystem: Nitrogen metabolism